EC 3.4.21.105: rhomboid protease (BRENDA) (part 5 of 6)
Reaction: cleaves type-1 transmembrane domains using a catalytic dyad composed of serine and histidine that are contributed by different transmembrane domains

Subunits:
- GlpG structure and active site structure, overview; Escherichia coli [Wang 2007]
- determination and classification of intramembrane rhomboid topology, modeling, overview; Drosophila melanogaster, Mus musculus, Homo sapiens, Saccharomyces cerevisiae, Plasmodium falciparum, Toxoplasma gondii, Escherichia coli, Providencia stuartii, Pseudomonas aeruginosa, Bacillus subtilis [Lemberg 2007a]
- molecular structure, alternative conformations for the putative gating helix 5 of GlpG, GlpG forms a water-filled cavity on the extracellular side of GlpG, with the catalytic serine at its base, overview; Escherichia coli [Lemberg 2007b]
- molecular structure, alternative conformations for the putative gating helix 5 of GlpG, overview; Haemophilus influenzae [Lemberg 2007b]
- protein is predecited to have 6 transmembrane domains; Escherichia coli, Haemophilus influenzae [Sampathkumar 2012]
- protein is predecited to have 7 transmembrane domains; Bacillus spizizenii [Sampathkumar 2012]
- rhomboids do not function as a part of a multiprotein complex; Escherichia coli [Lemberg 2005]
- rhomboids do not function as a partof a multiprotein complex; Bacillus subtilis [Lemberg 2005]
- structure modeling, structure-function relationship, overview; Escherichia coli [Ben-Shem 2007]
- the cytoplasmic domain of the Escherichia coli GlpG rhomboid protease undergoes slow dimerization via domain swapping. Micromolar concentrations of micelles enhance monomer-dimer exchange rates by more than 1000fold. Detergents bearing a phosphocholine headgroup are true catalysts, with hexadecylphosphocholine reducing the 26 kcal/mol free energy barrier by more than 11 kcal/mol while preserving the 5 kcal/mol difference between monomer and dimer states. Catalysis involves the formation of a micelle-bound intermediate with a partially unfolded structure that is primed for domain swapping; Escherichia coli [Ghasriani 2014]
- the intramembrane enzyme possesses an N-terminal cytosolic domain NRho consisting of an alpha/beta fold, solution NMR structure and dynamics, structural plasticity may facilitate the ability of NRho to recognize and associate with membranes, membrane protein topology, overview; Pseudomonas aeruginosa [Del Rio 2007]
- x * 28000, SDS-PAGE; Saccharomyces cerevisiae [Michaelis 2005]
- x * 3000, and x* 33000, SDS-PAGE; Providencia stuartii [Wolf 2015a]
- x * 31000, SDS-PAGE. Upon incubation of enzyme at 37 °C, lower species start to occur; Vibrio cholerae [Wolf 2015a]
- x * 69000, SDS-PAGE; Plasmodium berghei [Ejigiri 2012]
- dimer (2 * 22124, native protein, 2 * 61967, protein with detergent bound, calculated. Enzyme is dimeric and functional in dodecylmaltoside detergent solution. The dimer is present in the lipid bilayer suggesting a physiological dimer. Rhomboids form oligomers that are facilitated by the membrane domain); Haemophilus influenzae [Sampathkumar 2012]
- dimer (2 * 31772, native protein, 2 * 71615, protein with detergent bound, calculated); Escherichia coli [Sampathkumar 2012]
- dimer (2 * 54700, native protein, 2 * 94543, protein with detergent bound, calculated); Bacillus spizizenii [Sampathkumar 2012]

Molecular weight:
- 135100 Da (protein with detergent bound, sedimentation equilibrium result); Haemophilus influenzae [Sampathkumar 2012]
- 141500 Da (protein with detergent bound, sedimentation equilibrium result); Escherichia coli [Sampathkumar 2012]
- 204000 Da (protein with detergent bound, sedimentation equilibrium result); Bacillus spizizenii [Sampathkumar 2012]
- 22124 Da (2 * 22124, native protein, 2 * 61967, protein with detergent bound, calculated. Enzyme is dimeric and functional in dodecylmaltoside detergent solution. The dimer is present in the lipid bilayer suggesting a physiological dimer. Rhomboids form oligomers that are facilitated by the membrane domain); Haemophilus influenzae [Sampathkumar 2012]
- 28000 Da (mature protein, monomer, SDS-PAGE); Saccharomyces cerevisiae [Michaelis 2005]
- 31772 Da (2 * 31772, native protein, 2 * 71615, protein with detergent bound, calculated); Escherichia coli [Sampathkumar 2012]
- 33000 Da (precursor, monomer, SDS-PAGE); Saccharomyces cerevisiae [Michaelis 2005]
- 36000 Da (Western blot); Entamoeba histolytica [Baxt 2008]
- 38800 Da (calculated from cDNA); Saccharomyces cerevisiae [Hill 2010]
- 54700 Da (2 * 54700, native protein, 2 * 94543, protein with detergent bound, calculated); Bacillus spizizenii [Sampathkumar 2012]
- 61967 Da (2 * 22124, native protein, 2 * 61967, protein with detergent bound, calculated. Enzyme is dimeric and functional in dodecylmaltoside detergent solution. The dimer is present in the lipid bilayer suggesting a physiological dimer. Rhomboids form oligomers that are facilitated by the membrane domain); Haemophilus influenzae [Sampathkumar 2012]
- 69000 Da (x * 69000, SDS-PAGE); Plasmodium berghei [Ejigiri 2012]
- 71615 Da (2 * 31772, native protein, 2 * 71615, protein with detergent bound, calculated); Escherichia coli [Sampathkumar 2012]
- 94543 Da (2 * 54700, native protein, 2 * 94543, protein with detergent bound, calculated); Bacillus spizizenii [Sampathkumar 2012]

pH optimum:
- 5.7-6.5; Escherichia coli, Providencia stuartii, Haemophilus influenzae [Arutyunova 2014]
- 7.5 (assay at); Providencia stuartii, Bacillus subtilis, Escherichia coli K-12 [Strisovsky 2009]

Temperature optimum:
- 25-37 °C (more active at 25°C than at 37°C); Bacillus subtilis [Urban 2005]
- 37 °C (assay at); Plasmodium falciparum, Providencia stuartii, Bacillus subtilis, Escherichia coli K-12 [Baker 2006, Strisovsky 2009]

Temperature range:
- 25-37 °C (much more active az 37°C than at 25°C); Escherichia coli [Urban 2005]

Crystal structure:
- analysis of interaction energies among the active site residues His254, Ser201, and Asn154, which form a hydrogen bonding network. In mild detergent, the active site residues are weakly coupled with interaction energies of ?1.4 kcal/mol between His254 and Ser201 and ?0.2 kcal/mol between Ser201 and Asn154. These residues are important for function and also for the folding cooperativity of GlpG. The weak interaction between Ser and His in the catalytic dyad may partly explain the unusually slow proteolysis by GlpG; Escherichia coli [Gaffney 2019]
- Coarse-grained molecular dynamics simulations in hydrated lipid bilayers to study the interaction of rhomboid protease GlpG with the transmembrane domain of the substrate Spitz. Spitz does not associate with GlpG exclusively at the putative substrate gate near TMD 5. Instead, there are six prominent and stable interaction sites, including one between TMDs 1 and 3, with the closest enzyme-substrate proximity occurring at the ends of helical transmembrane domains or in loops. The initial interaction between enzyme and substrate is not limited to a single site on the enzyme, and may be driven by juxtamembrane electrostatic interactions; Escherichia coli [Reddy 2012]
- crystal structure in complex with beta-lactam inhibitors phenyl 2-oxo-4-phenylazetidine-1-carboxylate, 2-methylpropyl 2-oxo-4-phenylazetidine-1-carboxylate, and cyclopentyl 2-oxo-4-phenylazetidine-1-carboxylate, to 2.2 to 2.4 A resolution; Escherichia coli [Vinothkumar 2013]
- crystal structure of the soluble cytoplasmic domain, 1.35 Å resolution. The cytoplasmic domain exists as a dimer with extensive domain swapping between the two monomers. Domain-swapped dimers can be isolated from the full-length protein; Escherichia coli [Lazareno-Saez 2013]
- crystals of the truncated GlpG wild type enzyme are obtained by mixing 2.5-3 M ammonium chloride with protein at ratio of 1:1 in hanging drops at 25°C; Escherichia coli [Vinothkumar 2010]
- GlpG in a more open conformation, where the capping loop L5 has been lifted, exposing the previously buried and catalytically essential Ser201 to outside aqueous solution, X-ray diffraction structure determination and analysis at 2.5-2.6 A resolution; Escherichia coli [Wang 2007]
- in complex with covalently bound inhibitor 3-butyl-4-(pent-4-yn-1-yl)oxetan-2-one; Escherichia coli [Wolf 2015a]
- in complex with inhibitors 3,4-dichloroisocoumarin and diisopropyl fluorophosphonate, to 2.3 A resolution. Enzyme forms a covalent adduct with diisopropyl fluorophosphonate, which mimics the oxyanion-containing tetrahedral intermediate of the hydrolytic reaction. The oxyanion is stabilized by the main chain amide of residue Ser201 and by the side chains of His150 and Asn154. The phosphorylation of the catalytic Ser201 weakens its interaction with His254, causing the catalytic histidine to rotate away from the serine and accompanied by further rearrangement of the side chains of Tyr205 and Trp236 within the substrate-binding groove and by opening of the L5 cap and movement of transmembrane helix S5 toward S6 in a direction different from that predicted by the lateral gating model; Escherichia coli [Xue 2012]
- in complex with inhibotrs acetyl-L-Ile-L-Ala-L-Thr-L-Ala-chloromethylketone, acetyl-L-Phe-L-Ala-L-Thr-L-Ala-chloromethylketone. Inhibitors bind in a substrate-like manner. The S1 subsite is prominent and merges into the water retention site, suggesting intimate interplay between substrate binding, specificity and catalysis. The S4 subsite is plastically formed by residues of the L1 loop, an important but hitherto enigmatic feature of the rhomboid fold; Escherichia coli [Zoll 2014]
- molecular dynamics simulation of substrate entry into the active site. Substrate is inclined to enter into the active site along a path between Loop3 and Loop5, and residue His150 plays an important role in substrate entry; Escherichia coli [Zhou 2018]
- molecular dynamics simulation. In both membrane and lipid-solubilized environments the S201/H254 and S201/H150 interatomic distances of GlpG are most sensitive to variations of the protonation state of the active site residues. The catalytic diad of the lipid-solubilized enzyme exists as an H254(+)-S201(-) ion pair at the Michaelis complex stage, with Ser201 ready for nucleophilic attack on the substrate. Therefore, deprotonation of S201 does not contribute to the activation barrier of covalent tetrahedral complex formation. Both catalytic residues, H254 and S201, are neutral in the Michaelis complex of GlpG in the membrane. Therefore, S201 deprotonation by H254 general base catalysis should contribute to the activation barrier of the covalent tetrahedral complex formation; Escherichia coli [Uritsky 2012]
- molecular dynamics simulations initiated from both gate-open and gate-closed states of rhomboid GlpG in a phospholipid bilayer. There is rapid loss of crystallographic waters from the active site, but retention of a water cluster within a site formed by His141, Ser181, Ser185, and/or Gln189. Residues Gln189 and Ser185 play an essential role in catalysis with no effect on structural stability; Escherichia coli [Zhou 2012]
- purified GlpG core domain, hanging drop vapour diffusion method, room temperature, 5 mg/ml membrane protein in 10 mM Tris-HCl, pH 7.6, and 20 mM nonylglucoside, over a reservoir solution of 3 M NaCl and 100 mM Bis-Tris propane, pH 7.0, cryoprotection by 25% glycerol, 1 month, X-ray diffraction structure determination and analysis at 2.1 A resolution; Escherichia coli [Wang 2006]
- purified recombinant His-tagged GlpG, hanging drop vapour diffusion method, 5 mg/ml protein in 20 mM HEPES, pH 7.5, 90 mM NaCl, 10% glycerol, and lauryl dimethylamine oxide, mixed with a reservoir solution containing 30% w/v PEG 400, 200 mM CaCl2, and 100 mM MES, pH 6.5, X-ray diffraction structure determination and analysis at 2.25-2.3 A resolution; Escherichia coli [Ben-Shem 2007]
- rhomboid protease GlpG in complex with 3,4-dichloroisocoumarin and diisopropyl fluorophosphonate, sitting drop vapor diffusion method, using 100 mM Bis-Tris propane (pH 7.0), and 3 M NaCl; Escherichia coli [Xue 2012]
- structure of Escherichia coli GlpG consists of a 6-transmembrane domain topology; Toxoplasma gondii, Escherichia coli [Ha 2009]
- structure of Escherichia coli GlpG consists of a 6-transmembrane domain topology. The active site of Escherichia coli GlpG is found at the bottom of a shallow pocket that faces the extracellular side of the membrane. Above the catalytic dyad is a loop structure which lies roughly parallel to the membrane plane. A side chain from the loop (Phe-245) drops down and seals a gap between two transmembrane helices. This loop structure sterically hinders substrate access to the catalytic serine and is intrinsically flexible; Plasmodium falciparum [Ha 2009]

Cloning:
- co-expression of Rhomboid-1 with growth factor Spitz in COS-7 cells; Drosophila melanogaster [Lemberg 2007b]
- DNA and amino acid sequence analysis, phylogenetic analysis, overview; Drosophila melanogaster, Mus musculus, Homo sapiens, Saccharomyces cerevisiae, Plasmodium falciparum, Toxoplasma gondii, Escherichia coli, Providencia stuartii, Pseudomonas aeruginosa, Bacillus subtilis [Lemberg 2007a]
- expressed as a C-terminal His-tagged fusion protein in Escherichia coli BL21; Pseudomonas aeruginosa [Sherratt 2009]
- expressed in COS-1 cells as a myc-tagged fusion protein by transient transfection; Homo sapiens [Lei 2009]
- expressed in Escherichia coli as a GST-fusion protein; Toxoplasma gondii [Sheiner 2008]
- expressed in Escherichia coli BL21 C43(DE3) cells; Escherichia coli [Vinothkumar 2010]
- expressed in Escherichia coli C43(DE3) cells; Escherichia coli, Providencia stuartii [Pierrat 2011]
- expressed in Escherichia coli Top10 cells; Haemophilus influenzae [Brooks 2011]
- expression in Escherichia coli; Escherichia coli, Haemophilus influenzae, Providencia stuartii, Vibrio cholerae [Arutyunova 2014, Wolf 2015a, Wolf 2015b]
- expression of His-tagged GlpG in Escherichia coli strain C43(DE3); Escherichia coli [Ben-Shem 2007]
- expression of N-terminally HA3-tagged ROMs; Plasmodium falciparum [Baker 2006]
- expression of wild-type HA9-tagged ROM1 and of muant ROM1 in the parasites, repression of Tet-regulatable HA9-ROM1 expression in the presence of Atc, overview; Toxoplasma gondii [Brossier 2008]
- gene aarA, DNA and amino acid sequence determination and analysis, expression of the C-terminally His-tagged AarA in Escherichia coli, expression of the tat operon is not dependent on aarA; Providencia stuartii [Stevenson 2007]
- HEK 293 cells transfected with a FLAG-tagged PARL construct; Homo sapiens [Sik 2004]
- overexpressed in Escherichia coli BL21(DE3) as full-length, C-terminally His-tagged protein; Providencia stuartii, Bacillus subtilis, Escherichia coli K-12 [Strisovsky 2009]
- phylogenetic analysis; Homo sapiens, Saccharomyces cerevisiae [Urban 2006]
- recombinantly expressed in Mycobacterium bovis BCG strains using extrachromosomal vector pMV261 and integrative vector pMV361, respectively; Eimeria tenella [Wang 2009]
- seven rhomboid genes; Drosophila melanogaster [Urban 2006]
- transfection of HEK-293T cell; Homo sapiens [Recinto 2018]
- transiently expressed in COS, HeLa, HEK 293, and CHO cells as a N-terminal hemagglutinin tagged fusion protein; Entamoeba histolytica [Baxt 2008]

Purification:
- by affinity chromatography on glutathione agarose; Toxoplasma gondii [Sheiner 2008]
- His-Pure Cobalt affinity column chromatography; Escherichia coli, Providencia stuartii [Pierrat 2011]
- Ni-NTA column chromatography and Superdex 200 gel filtration; Haemophilus influenzae [Brooks 2011]
- Ni-NTA column chromatography, Mono-Q column chromatography, and Superdex-200 gel filtration; Escherichia coli [Vinothkumar 2010]
- purification of the catalytic transmembrane domain of GlpG into phosphocholine or maltoside detergent micelles of varying alkyl chain lengths. Catalytic turnover numbers depend on detergent alkyl chain length, with saturated chains containing 10-12 carbon atoms supporting maximal activity. Similar results are obtained in phospholipid bicelles, with no proteolytic activity being detected in longer-chain lipids. Hydrophobic mismatch gives rise to a small change in structure and can exert an inhibitory effect on rhomboid activity; Escherichia coli [Foo 2015]
- recombinant C-terminally His-tagged AarA from Escherichia coli by nickel affinity chromatography to homogeneity; Providencia stuartii [Stevenson 2007]
- recombinant His-tagged GlpG from membranes of strain C43(DE3) by nickel affinity chromatography; Escherichia coli [Ben-Shem 2007]
- rhomboid from Pseudomonas aeruginosa is purified in a range of membrane-mimetic media, its functional status in vitro and the NMR spectroscopic properties of these samples are investigated. NMR signals can only be observed from the cytosolic domain, and only in detergents that do not support rhomboid activity. In contrast, media that support rhomboid function do not show these resonances, suggesting an association between the cytosolic domain and the protein-detergent complex; Pseudomonas aeruginosa [Sherratt 2009]
- use of polymers composed of maleic acid and either diisobutylene or styrene for solubilization of rhomboid proteases in lipid nanodiscs, with up to 48% efficiency. The activity of rhomboids in lipid nanodiscs is closer to that in the native membrane than rhomboids in detergent; Escherichia coli [Barniol-Xicota 2018]
- using Ni-NTA agarose; Providencia stuartii, Bacillus subtilis, Escherichia coli K-12 [Strisovsky 2009]

Renaturation:
- reconstitution of rhomboids in liposomes. Active rhomboids are reconstituted in large and giant unilamellar vesicles; Escherichia coli [Wolf 2015b]

Application:
- analysis (screening assay using fluorescence polarization activity-based protein profiling); Escherichia coli [Wolf 2013]
- medicine (TgROM5 is able to cleave MIC adhesins. It likely provides the key protease activity necessary for invasion. The enzyme TgROM5 offers a target for therapeutic intervention against invasion by the deadly pathogen Toxoplasma gondii); Toxoplasma gondii [Brossier 2005]
- medicine (chicken vaccination with a recombinant Mycobacterium bovis BCG strains carrying the Eimeria tenella rhomboid gene delivered by an extrachromosomal vector and integrative vector, respectively, demonstrate significant protection against Eimeria tenella challenge); Eimeria tenella [Wang 2009]
- medicine (introduction of positively charged amino acid residues in the transmembrane sequence of the substrate redirects the RHBDL4-mediated cleavage of amyloid precursor protein from its ectodomain closer towards the transmembrane sequence, possibly inducing an ER-associated degradation of the substrate. The cytoplasmic tail and proposed palmitoylation sites in the ectodomain of amyloid precursor protein are not essential for the RHBDL4-mediated amyloid precursor protein processing); Homo sapiens [Recinto 2018]
- medicine (variation in rhomboid protease PSARL sequence and/or expression may be an important new risk factor for type 2 diabetes and other components of the metabolic syndrome); Homo sapiens [Walder 2005]
- molecular biology (TM5 helix and L1 loop are dynamically coupled so that changes in the dynamics of one are relayed to the other); Escherichia coli [Bondar 2009]

Names used:
- AarA is a member of the rhomboid family of intramembrane serine proteases; Providencia stuartii [Stevenson 2007]
- GlpG belongs to the intramembrane protease rhomboid family; Escherichia coli [Wang 2007]
- the enzyme belongs to the rhomboid intramembrane protease family; Escherichia coli [Wu 2006, Wang 2006]
- AAR (belongs to the RHO subfamily of rhomboids); Providencia stuartii [Hill 2010]
- AarA; Providencia stuartii, Vibrio cholerae [Lemberg 2005, Urban 2005, Urban 2006, Lemberg 2007a, Stevenson 2007, Pierrat 2011, Arutyunova 2014, Wolf 2015a]
- AqRho; Aquifex aeolicus [Urban 2005]
- Derlin-1; Homo sapiens [Greenblatt 2011]
- EhROM1; Entamoeba histolytica [Baxt 2008]
- GlpG; Escherichia coli, Haemophilus influenzae, Escherichia coli K-12 [Maegawa 2005, Urban 2002a, Lemberg 2005, Urban 2005, Urban 2006, Lemberg 2007a, Lemberg 2007b, Akiyama 2007, Maegawa 2007, Wang 2006, Wang 2007, Ben-Shem 2007, Bondar 2009, Ha 2009, Pierrat 2011, Vinothkumar 2010, Xue 2012, Brooks 2011, Ghasriani 2014, Wolf 2015a, Yang 2018, Wolf 2015b]
- GlpG (belongs to the RHO subfamily of rhomboids); Escherichia coli [Hill 2010]
- GlpP; Escherichia coli [BRENDA reference 755544]
- intramembrane protease; Escherichia coli [Wang 2007]
- microneme rhomboid protease; Toxoplasma gondii [Brossier 2008]
- paGlpG; Pseudomonas aeruginosa [Sherratt 2009]
- PARL; Homo sapiens, Saccharomyces cerevisiae, Mus musculus [Sik 2004, Urban 2006, Lemberg 2007a, Civitarese 2010, Hatunic 2009, Curran 2010, Sekine 2012]
- PARL (PARL subfamily consists of rhomboid proteins with a domain architecture characterized by an extra transmembrane helix added to the amino terminus of the 6-transmembrane helix rhomboid domain (1 + 6 structure)); Drosophila melanogaster, Mus musculus, Homo sapiens, Saccharomyces cerevisiae, Schizosaccharomyces pombe [Hill 2010]
- PARL (isoform); Arabidopsis thaliana [Knopf 2012]
- PBANKA_110650; Plasmodium berghei [Ejigiri 2012]
- PbROM1; Plasmodium berghei [Srinivasan 2009]
- Pcp1; Saccharomyces cerevisiae [Herlan 2003, Herlan 2004, Esser 2002, Michaelis 2005, Urban 2006]
- Pcp1/Rbd1; Saccharomyces cerevisiae, Schizosaccharomyces pombe [Lemberg 2007a, Hill 2010]
- pfROM4; Plasmodium falciparum [Ha 2009]
- presenilin associated rhomboid like protein; Homo sapiens [Hatunic 2009]
- presenilin-associated rhomboid-like; Homo sapiens, Saccharomyces cerevisiae [Urban 2006]
- presenilin-associated rhomboid-like protein; Homo sapiens [Hill 2010, Sekine 2012]
- presenilins-associated rhomboid-like protein; Homo sapiens [Sik 2004]
- PSARL; Homo sapiens, Psammomys obesus [Walder 2005]
- Rbd1; Saccharomyces cerevisiae [Urban 2006]
- Rbd1p; Saccharomyces cerevisiae [McQuibban 2003]
- RBL1 (isoform); Arabidopsis thaliana [Knopf 2012]
- RBL10; Arabidopsis thaliana [Thompson 2012]
- RBL10 (isoform); Arabidopsis thaliana [Knopf 2012]
- RBL11 (isoform); Arabidopsis thaliana [Knopf 2012]
- RBL12 (isoform); Arabidopsis thaliana [Knopf 2012]
- RBL2; Arabidopsis thaliana [Karakasis 2007]
- RBL2 (isoform); Arabidopsis thaliana [Knopf 2012]
- RBL3 (isoform); Arabidopsis thaliana [Knopf 2012]
- RBL4 (isoform); Arabidopsis thaliana [Knopf 2012]
- RBL5 (isoform); Arabidopsis thaliana [Knopf 2012]
- RBL6 (isoform); Arabidopsis thaliana [Knopf 2012]
- RBL7 (isoform); Arabidopsis thaliana [Knopf 2012]
- RBL8 (isoform); Arabidopsis thaliana [Knopf 2012]
- RBL9 (isoform); Arabidopsis thaliana [Knopf 2012]
- Rhbdd1; Homo sapiens [Fleig 2012]
- RHBDL; Homo sapiens [Urban 2006]
- RHBDL2; Homo sapiens [Urban 2001, Lemberg 2005, Lemberg 2007a, Lei 2009, Adrain 2011, Cheng 2011, BRENDA reference 755544]

References:
[Maegawa 2005] Maegawa, S.; Ito, K.; Akiyama, Y. Proteolytic action of GlpG, a rhomboid protease in the Escherichia coli cytoplasmic membrane (2005), Biochemistry, 44, 13543-13552.
[Urban 2001] Urban, S.; Lee, J.R.; Freeman, M. Drosophila rhomboid-1 defines a family of putative intramembrane serine proteases (2001), Cell, 107, 173-182.
[Urban 2002a] Urban, S.; Schlieper, D.; Freeman, M. Conservation of intramembrane proteolytic activity and substrate specificity in prokaryotic and eukaryotic rhomboids (2002), Curr. Biol., 12, 1507-1512.
[Walder 2005] Walder, K.; Kerr-Bayles, L.; Civitarese, A.; Jowett, J.; Curran, J.; Elliott, K.; Trevaskis, J.; Bishara, N.; Zimmet, P.; Mandarino, L.; Ravussin, E.; Blangero, J.; Kissebah, A.; Collier, G.R. The mitochondrial rhomboid protease PSARL is a new candidate gene for type 2 diabetes (2005), Diabetologia, 48, 459-468.
[Lemberg 2005] Lemberg, M.K.; Menendez, J.; Misik, A.; Garcia, M.; Koth, C.M.; Freeman, M. Mechanism of intramembrane proteolysis investigated with purified rhomboid proteases (2005), EMBO J., 24, 464-472.
[Herlan 2003] Herlan, M.; Vogel, F.; Bornhovd, C.; Neupert, W.; Reichert, A.S. Processing of Mgm1 by the rhomboid-type protease Pcp1 is required for maintenance of mitochondrial morphology and of mitochondrial DNA (2003), J. Biol. Chem., 278, 27781-27788.
[Sik 2004] Sik, A.; Passer, B.J.; Koonin, E.V.; Pellegrini, L. Self-regulated cleavage of the mitochondrial intramembrane-cleaving protease PARL yields Pbeta, a nuclear-targeted peptide (2004), J. Biol. Chem., 279, 15323-15329.
[Herlan 2004] Herlan, M.; Bornhovd, C.; Hell, K.; Neupert, W.; Reichert, A.S. Alternative topogenesis of Mgm1 and mitochondrial morphology depend on ATP and a functional import motor (2004), J. Cell Biol., 165, 167-173.
[Esser 2002] Esser, K.; Tursun, B.; Ingenhoven, M.; Michaelis, G.; Pratje, E. A novel two-step mechanism for removal of a mitochondrial signal sequence involves the mAAA complex and the putative rhomboid protease Pcp1 (2002), J. Mol. Biol., 323, 835-843.
[McQuibban 2003] McQuibban, G.A.; Saurya, S.; Freeman, M. Mitochondrial membrane remodelling regulated by a conserved rhomboid protease (2003), Nature, 423, 537-541.
[Urban 2005] Urban, S.; Wolfe, M.S. Reconstitution of intramembrane proteolysis in vitro reveals that pure rhomboid is sufficient for catalysis and specificity (2005), Proc. Natl. Acad. Sci. USA, 102, 1883-1888.
[Brossier 2005] Brossier, F.; Jewett Travis, J.; Sibley, L.D.; Urban, S. A spatially localized rhomboid protease cleaves cell surface adhesins essential for invasion by Toxoplasma (2005), Proc. Natl. Acad. Sci. USA, 102, 4146-4151.
[Michaelis 2005] Michaelis, G.; Esser, K.; Tursun, B.; Stohn, J.P.; Hanson, S.; Pratje, E. Mitochondrial signal peptidases of yeast: the rhomboid peptidase Pcp1 and its substrate cytochrome c peroxidase (2005), Gene, 354, 58-63.
[Brossier 2008] Brossier, F.; Starnes, G.L.; Beatty, W.L.; Sibley, L.D. Microneme rhomboid protease TgROM1 is required for efficient intracellular growth of Toxoplasma gondii (2008), Eukaryot. Cell, 7, 664-674.
[Urban 2006] Urban, S. Rhomboid proteins: conserved membrane proteases with divergent biological functions (2006), Genes Dev., 20, 3054-3068.
[Lemberg 2007a] Lemberg, M.K.; Freeman, M. Functional and evolutionary implications of enhanced genomic analysis of rhomboid intramembrane proteases (2007), Genome Res., 17, 1634-1646.
[Del Rio 2007] Del Rio, A.; Dutta, K.; Chavez, J.; Ubarretxena-Belandia, I.; Ghose, R. Solution structure and dynamics of the N-terminal cytosolic domain of rhomboid intramembrane protease from Pseudomonas aeruginosa: insights into a functional role in intramembrane proteolysis (2007), J. Mol. Biol., 365, 109-122.
[Lemberg 2007b] Lemberg, M.K.; Freeman, M. Cutting proteins within lipid bilayers: rhomboid structure and mechanism (2007), Mol. Cell, 28, 930-940.
[Akiyama 2007] Akiyama, Y.; Maegawa, S. Sequence features of substrates required for cleavage by GlpG, an Escherichia coli rhomboid protease (2007), Mol. Microbiol., 64, 1028-1037.
[Maegawa 2007] Maegawa, S.; Koide, K.; Ito, K.; Akiyama, Y. The intramembrane active site of GlpG, an E. coli rhomboid protease, is accessible to water and hydrolyses an extramembrane peptide bond of substrates (2007), Mol. Microbiol., 64, 435-447.
[Wu 2006] Wu, Z.; Yan, N.; Feng, L.; Oberstein, A.; Yan, H.; Baker, R.P.; Gu, L.; Jeffrey, P.D.; Urban, S.; Shi, Y. Structural analysis of a rhomboid family intramembrane protease reveals a gating mechanism for substrate entry (2006), Nat. Struct. Mol. Biol., 13, 1084-1091.
[Wang 2006] Wang, Y.; Zhang, Y.; Ha, Y. Crystal structure of a rhomboid family intramembrane protease (2006), Nature, 444, 179-180.
[Karakasis 2007] Karakasis, K.; Taylor, D.; Ko, K. Uncovering a link between a plastid translocon component and rhomboid proteases using yeast mitochondria-based assays (2007), Plant Cell Physiol., 48, 655-661.
[Baker 2006] Baker, R.P.; Wijetilaka, R.; Urban, S. Two Plasmodium rhomboid proteases preferentially cleave different adhesins implicated in all invasive stages of malaria (2006), PLoS Pathog., 2, 922-932.
[Stevenson 2007] Stevenson, L.G.; Strisovsky, K.; Clemmer, K.M.; Bhatt, S.; Freeman, M.; Rather, P.N. Rhomboid protease AarA mediates quorum-sensing in Providencia stuartii by activating TatA of the twin-arginine translocase (2007), Proc. Natl. Acad. Sci. USA, 104, 1003-1008.
[Wang 2007] Wang, Y.; Ha, Y. Open-cap conformation of intramembrane protease GlpG (2007), Proc. Natl. Acad. Sci. USA, 104, 2098-2102.
[Ben-Shem 2007] Ben-Shem, A.; Fass, D.; Bibi, E. Structural basis for intramembrane proteolysis by rhomboid serine proteases (2007), Proc. Natl. Acad. Sci. USA, 104, 462-466.
[Baxt 2008] Baxt, L.A.; Baker, R.P.; Singh, U.; Urban, S. An Entamoeba histolytica rhomboid protease with atypical specificity cleaves a surface lectin involved in phagocytosis and immune evasion (2008), Genes Dev., 22, 1636-1646.
[Bondar 2009] Bondar, A.N.; del Val, C.; White, S.H. Rhomboid protease dynamics and lipid interactions (2009), Structure, 17, 395-405.
[Sheiner 2008] Sheiner, L.; Dowse, T.J.; Soldati-Favre, D. Identification of trafficking determinants for polytopic rhomboid proteases in Toxoplasma gondii (2008), Traffic, 9, 665-677.
[Sherratt 2009] Sherratt, A.R.; Braganza, M.V.; Nguyen, E.; Ducat, T.; Goto, N.K. Insights into the effect of detergents on the full-length rhomboid protease from Pseudomonas aeruginosa and its cytosolic domain (2009), Biochim. Biophys. Acta, 1788, 2444-2453.
[Civitarese 2010] Civitarese, A.E.; MacLean, P.S.; Carling, S.; Kerr-Bayles, L.; McMillan, R.P.; Pierce, A.; Becker, T.C.; Moro, C.; Finlayson, J.; Lefort, N.; Newgard, C.B.; Mandarino, L.; Cefalu, W.; Walder, K.; Collier, G.R.; Hulver, M.W.; Smith, S.R.; Ravussin, E. Regulation of skeletal muscle oxidative capacity and insulin signaling by the mitochondrial rhomboid protease PARL (2010), Cell Metab., 11, 412-426.
[Hatunic 2009] Hatunic, M.; Stapleton, M.; Hand, E.; DeLong, C.; Crowley, V.E.; Nolan, J.J. The Leu262Val polymorphism of presenilin associated rhomboid like protein (PARL) is associated with earlier onset of type 2 diabetes and increased urinary microalbumin creatinine ratio in an Irish case-control population (2009), Diabetes Res. Clin. Pract., 83, 316-319.
[Curran 2010] Curran, J.E.; Jowett, J.B.; Abraham, L.J.; Diepeveen, L.A.; Elliott, K.S.; Dyer, T.D.; Kerr-Bayles, L.J.; Johnson, M.P.; Comuzzie, A.G.; Moses, E.K.; Walder, K.R.; Collier, G.R.; Blangero, J.; Kissebah, A.H. Genetic variation in PARL influences mitochondrial content (2010), Hum. Genet., 127, 183-190.
[Lei 2009] Lei, X.; Li, Y.M. The processing of human rhomboid intramembrane serine protease RHBDL2 is required for its proteolytic activity (2009), J. Mol. Biol., 394, 815-825.
[Strisovsky 2009] Strisovsky, K.; Sharpe, H.J.; Freeman, M. Sequence-specific intramembrane proteolysis: identification of a recognition motif in rhomboid substrates (2009), Mol. Cell, 36, 1048-1059.
[Srinivasan 2009] Srinivasan, P.; Coppens, I.; Jacobs-Lorena, M. Distinct roles of Plasmodium Rhomboid 1 in parasite development and malaria pathogenesis (2009), PLoS Pathog., 5, e1000262.
[Ha 2009] Ha, Y. Structure and mechanism of intramembrane protease (2009), Semin. Cell Dev. Biol., 20, 240-250.
[Hill 2010] Hill, R.B.; Pellegrini, L. The PARL family of mitochondrial rhomboid proteases (2010), Semin. Cell Dev. Biol., 21, 582-592.
[Wang 2009] Wang, Q.; Li, J.; Zhang, X.; Liu, Q.; Liu, C.; Ma, G.; Cao, L.; Gong, P.; Cai, Y.; Zhang, G. Protective immunity of recombinant Mycobacterium bovis BCG expressing rhomboid gene against Eimeria tenella challenge (2009), Vet. Parasitol., 160, 198-203.
[Pierrat 2011] Pierrat, O.A.; Strisovsky, K.; Christova, Y.; Large, J.; Ansell, K.; Bouloc, N.; Smiljanic, E.; Freeman, M. Monocyclic beta-lactams are selective, mechanism-based inhibitors of rhomboid intramembrane proteases (2011), ACS Chem. Biol., 6, 325-335.
[Vinothkumar 2010] Vinothkumar, K.R.; Strisovsky, K.; Andreeva, A.; Christova, Y.; Verhelst, S.; Freeman, M. The structural basis for catalysis and substrate specificity of a rhomboid protease (2010), EMBO J., 29, 3797-3809.
[Adrain 2011] Adrain, C.; Strisovsky, K.; Zettl, M.; Hu, L.; Lemberg, M.K.; Freeman, M. Mammalian EGF receptor activation by the rhomboid protease RHBDL2 (2011), EMBO Rep., 12, 421-427.
[Xue 2012] Xue, Y.; Ha, Y. The catalytic mechanism of rhomboid protease GlpG probed by 3,4-dichloroisocoumarin and diisopropyl fluorophosphonate (2012), J. Biol. Chem., 287, 3099-3107.
[Cheng 2011] Cheng, T.L.; Wu, Y.T.; Lin, H.Y.; Hsu, F.C.; Liu, S.K.; Chang, B.I.; Chen, W.S.; Lai, C.H.; Shi, G.Y.; Wu, H.L. Functions of rhomboid family protease RHBDL2 and thrombomodulin in wound healing (2011), J. Invest. Dermatol., 131, 2486-2494.
[Brooks 2011] Brooks, C.L.; Lazareno-Saez, C.; Lamoureux, J.S.; Mak, M.W.; Lemieux, M.J. Insights into substrate gating in H. influenzae rhomboid (2011), J. Mol. Biol., 407, 687-697.
[Greenblatt 2011] Greenblatt, E.J.; Olzmann, J.A.; Kopito, R.R. Derlin-1 is a rhomboid pseudoprotease required for the dislocation of mutant alpha-1 antitrypsin from the endoplasmic reticulum (2011), Nat. Struct. Mol. Biol., 18, 1147-1152.
[Knopf 2012] Knopf, R.R.; Adam, Z. Rhomboid proteases in plants - still in square one? (2012), Physiol. Plant., 145, 41-51.
[Ghasriani 2014] Ghasriani, H.; Kwok, J.K.; Sherratt, A.R.; Foo, A.C.; Qureshi, T.; Goto, N.K. Micelle-catalyzed domain swapping in the GlpG rhomboid protease cytoplasmic domain (2014), Biochemistry, 53, 5907-5915.
[Sampathkumar 2012] Sampathkumar, P.; Mak, M.W.; Fischer-Witholt, S.J.; Guigard, E.; Kay, C.M.; Lemieux, M.J. Oligomeric state study of prokaryotic rhomboid proteases (2012), Biochim. Biophys. Acta, 1818, 3090-3097.
[Arutyunova 2014] Arutyunova, E.; Panwar, P.; Skiba, P.M.; Gale, N.; Mak, M.W.; Lemieux, M.J. Allosteric regulation of rhomboid intramembrane proteolysis (2014), EMBO J., 33, 1869-1881.
[Zoll 2014] Zoll, S.; Stanchev, S.; Began, J.; Skerle, J.; Lep?ik, M.; Peclinovska, L.; Majer, P.; Strisovsky, K. Substrate binding and specificity of rhomboid intramembrane protease revealed by substrate-peptide complex structures (2014), EMBO J., 33, 2408-2421.
[Sekine 2012] Sekine, S.; Kanamaru, Y.; Koike, M.; Nishihara, A.; Okada, M.; Kinoshita, H.; Kamiyama, M.; Maruyama, J.; Uchiyama, Y.; Ishihara, N.; Takeda, K.; Ichijo, H. Rhomboid protease PARL mediates the mitochondrial membrane potential loss-induced cleavage of PGAM5 (2012), J. Biol. Chem., 287, 34635-34645.
[Uritsky 2012] Uritsky, N.; Shokhen, M.; Albeck, A. The catalytic machinery of rhomboid proteases: Combined MD and QM simulations (2012), J. Chem. Theory Comput., 8, 4663-4671.
[Thompson 2012] Thompson, E.P.; Smith, S.G.; Glover, B.J. An Arabidopsis rhomboid protease has roles in the chloroplast and in flower development (2012), J. Exp. Bot., 63, 3559-3570.
[Lazareno-Saez 2013] Lazareno-Saez, C.; Arutyunova, E.; Coquelle, N.; Lemieux, M.J. Domain swapping in the cytoplasmic domain of the Escherichia coli rhomboid protease (2013), J. Mol. Biol., 425, 1127-1142.
[Reddy 2012] Reddy, T.; Rainey, J.K. Multifaceted substrate capture scheme of a rhomboid protease (2012), J. Phys. Chem. B, 116, 8942-8954.
[Fleig 2012] Fleig, L.; Bergbold, N.; Sahasrabudhe, P.; Geiger, B.; Kaltak, L.; Lemberg, M.K. Ubiquitin-dependent intramembrane rhomboid protease promotes ERAD of membrane proteins (2012), Mol. Cell, 47, 558-569.
[Wolf 2013] Wolf, E.V.; Zeissler, A.; Vosyka, O.; Zeiler, E.; Sieber, S.; Verhelst, S.H. A new class of rhomboid protease inhibitors discovered by activity-based fluorescence polarization (2013), PLoS ONE, 8, e72307.
[Ejigiri 2012] Ejigiri, I.; Ragheb, D.R.; Pino, P.; Coppi, A.; Bennett, B.L.; Soldati-Favre, D.; Sinnis, P. Shedding of TRAP by a rhomboid protease from the malaria sporozoite surface is essential for gliding motility and sporozoite infectivity (2012), PLoS Pathog., 8, e1002725.
[Foo 2015] Foo, A.C.; Harvey, B.G.; Metz, J.J.; Goto, N.K. Influence of hydrophobic mismatch on the catalytic activity of Escherichia coli GlpG rhomboid protease (2015), Protein Sci., 24, 464-473.
[Zhou 2012] Zhou, Y.; Moin, S.M.; Urban, S.; Zhang, Y. An internal water-retention site in the rhomboid intramembrane protease GlpG ensures catalytic efficiency (2012), Structure, 20, 1255-1263.
[Vinothkumar 2013] Vinothkumar, K.R.; Pierrat, O.A.; Large, J.M.; Freeman, M. Structure of rhomboid protease in complex with beta-lactam inhibitors defines the S2 cavity (2013), Structure, 21, 1051-1058.
[Wolf 2015a] Wolf, E.V.; Zeissler, A.; Verhelst, S.H. Inhibitor fingerprinting of rhomboid proteases by activity-based protein profiling reveals inhibitor selectivity and rhomboid autoprocessing (2015), ACS Chem. Biol., 10, 2325-2333 .
[Recinto 2018] Recinto, S.J.; Paschkowsky, S.; Munter, L.M. An alternative processing pathway of APP reveals two distinct cleavage modes for rhomboid protease RHBDL4 (2018), Biol. Chem., 399, 1399-1408 .
[Yang 2018] Yang, J.; Barniol-Xicota, M.; Nguyen, M.T.N.; Ticha, A.; Strisovsky, K.; Verhelst, S.H.L. Benzoxazin-4-ones as novel, easily accessible inhibitors for rhomboid proteases (2018), Bioorg. Med. Chem. Lett., 28, 1423-1427 .
[Wolf 2015b] Wolf, E.V.; Seybold, M.; Hadravova, R.; Strisovsky, K.; Verhelst, S.H. Activity-based protein profiling of rhomboid proteases in liposomes (2015), ChemBioChem, 16, 1616-1621 .
[Barniol-Xicota 2018] Barniol-Xicota, M.; Verhelst, S.H.L. Stable and functional rhomboid proteases in lipid nanodiscs by using diisobutylene/maleic acid copolymers (2018), J. Am. Chem. Soc., 140, 14557-14561 .
[Zhou 2018] Zhou, H.; Yu, H.; Zhao, X.; Yang, L.; Huang, X. Molecular dynamics simulations investigate the pathway of substrate entry active site of rhomboid protease (2018), J. Biomol. Struct. Dyn., 37, 3445-3455 .
[Gaffney 2019] Gaffney, K.A.; Hong, H. The rhomboid protease GlpG has weak interaction energies in its active site hydrogen bond network (2019), J. Gen. Physiol., 151, 282-291 .
[BRENDA reference 755544] BRENDA reference 755544